Organisms with evidence: Ruegeria pomeroyi DSS-3
Source: MetaCyc

Steps:
1. dimethylsulfoniopropanoate + a tetrahydrofolate => 3-(methylsulfanyl)propanoate + a 5-methyltetrahydrofolate + H+ (EC 2.1.1.269)
   enzyme: dimethylsulfoniopropionate demethylase [Ruegeria pomeroyi], encoded by dmdA (SPO1913)

Genes (1): dmdA

The pathway described above is: dimethylsulfoniopropanoate degradation III (demethylation)

Identifier: PWY-6052
Synonyms: DMSP degradation; dimethylsulfoniopropionate degradation III (demethylation)
Pathway class: Dimethylsulfoniopropanoate Degradation
Expected taxonomic range: Bacteria
